RHEA:22972: butanal dehydrogenase

Enzyme classification: EC 1.2.1.57, butanal dehydrogenase
Equation: butanal + NADP(+) + CoA = butanoyl-CoA + NADPH + H(+)
Left side:
- butanal: CHEBI:15743; formula C4H8O, charge 0; SMILES CCCC=O
- NADP(+) [NADP(3−)]: CHEBI:58349; formula C21H25N7O17P3, charge -3; SMILES NC(=O)c1ccc[n+]([C@@H]2O[C@H](COP(=O)([O-])OP(=O)([O-])OC[C@H]3O[C@@H](n4cnc5c(N)ncnc54)[C@H](OP(=O)([O-])[O-])[C@@H]3O)[C@@H](O)[C@H]2O)c1
- CoA [coenzyme A(4−)]: CHEBI:57287; formula C21H32N7O16P3S, charge -4; SMILES CC(C)(COP(=O)([O-])OP(=O)([O-])OC[C@H]1O[C@@H](n2cnc3c(N)ncnc32)[C@H](O)[C@@H]1OP(=O)([O-])[O-])[C@@H](O)C(=O)NCCC(=O)NCCS
Right side:
- butanoyl-CoA [butyryl-CoA(4−)]: CHEBI:57371; formula C25H38N7O17P3S, charge -4; SMILES CCCC(=O)SCCNC(=O)CCNC(=O)[C@H](O)C(C)(C)COP(=O)([O-])OP(=O)([O-])OC[C@H]1O[C@@H](n2cnc3c(N)ncnc32)[C@H](O)[C@@H]1OP(=O)([O-])[O-]
- NADPH [NADPH(4−)]: CHEBI:57783; formula C21H26N7O17P3, charge -4; SMILES NC(=O)C1=CN([C@@H]2O[C@H](COP(=O)([O-])OP(=O)([O-])OC[C@H]3O[C@@H](n4cnc5c(N)ncnc54)[C@H](OP(=O)([O-])[O-])[C@@H]3O)[C@@H](O)[C@H]2O)C=CC1
- H(+) [hydron]: CHEBI:15378; formula H, charge 1; SMILES [H+]
Reaction SMILES (left to right): [H]C(=O)CCC.NC(=O)C1=CC=C[N+]([C@@H]2O[C@H](COP(=O)([O-])OP(=O)([O-])OC[C@H]3O[C@@H](N4C=NC5=C4N=CN=C5N)[C@H](OP(=O)([O-])[O-])[C@@H]3O)[C@@H](O)[C@H]2O)=C1.CC(C)(COP(=O)([O-])OP(=O)([O-])OC[C@H]1O[C@@H](N2C=NC3=C2N=CN=C3N)[C@H](O)[C@@H]1OP(=O)([O-])[O-])[C@@H](O)C(=O)NCCC(=O)NCCS>>CCCC(=O)SCCNC(=O)CCNC(=O)[C@H](O)C(C)(C)COP(=O)([O-])OP(=O)([O-])OC[C@H]1O[C@@H](N2C=NC3=C2N=CN=C3N)[C@H](O)[C@@H]1OP(=O)([O-])[O-].NC(=O)C1=CN([C@@H]2O[C@H](COP(=O)([O-])OP(=O)([O-])OC[C@H]3O[C@@H](N4C=NC5=C4N=CN=C5N)[C@H](OP(=O)([O-])[O-])[C@@H]3O)[C@@H](O)[C@H]2O)C=CC1.[H+]
Status: approved, chemically balanced.
Cross-references: MetaCyc BUTANAL-DEHYDROGENASE-RXN; KEGG R01173

Literature: PMID:3384801
